Candidate Mus musculus genes, from OCR of the figure and alias matching: Socs2, Jak2, Acc

Caption: Summary of SOCS2 in the regulation of mitochondrial fatty acid oxidation via LepR/JAK2/AMPK signaling pathway. SOCS2 and leptin play opposite roles in mitochondrial fatty acid oxidation.
Paper: SOCS2 Inhibits Mitochondrial Fatty Acid Oxidation via Suppressing LepR/JAK2/AMPK Signaling Pathway in Mouse Adipocytes. Tiantian Zhang, et al. Oxid Med Cell Longev. 2020;2020:3742542. PMC7376435, F9
Pathway figure: Summary of SOCS2 in the regulation of mitochondrial fatty acid oxidation via LepR/JAK2/AMPK signaling pathway
